Molybdopterin biosynthesis in Pyrenophora tritici-repentis (strain Pt-1C-BFP) (Wheat tan spot fungus) (Drechslera tritici-repentis)

Class: Cofactor biosynthesis

Member: Molybdopterin synthase sulfur carrier subunit, gene cnxG, UniProt B2WKU1
  Location: Cytoplasm
  Function: Acts as a sulfur carrier required for molybdopterin biosynthesis. Component of the molybdopterin synthase complex that catalyzes the conversion of precursor Z into molybdopterin by mediating the incorporation of 2 sulfur atoms into precursor Z to generate a dithiolene group. In the complex, serves as sulfur donor by being thiocarboxylated (-COSH) at its C-terminus by uba4. After interaction with MOCS2B, the sulfur is then transferred to precursor Z to form molybdopterin.
  Evidence for the pathway: by sequence model
Member: Molybdopterin synthase catalytic subunit, gene cnxH, UniProt B2WBW4, EC 2.8.1.12
  2 [molybdopterin-synthase sulfur-carrier protein]-C-terminal-Gly-aminoethanethioate + cyclic pyranopterin phosphate + H2O = molybdopterin + 2 [molybdopterin-synthase sulfur-carrier protein]-C-terminal Gly-Gly + 2 H(+) [RHEA:26333]
  Location: Cytoplasm
  Evidence for the pathway: by sequence model
